sodium chlorate
Mus musculus, Comparative Toxicogenomics Database, MeSH C032706

Sodium chlorate results in decreased phosphorylation of protein:
- Mapk1, Mapk3 (PMID 19937756)

Sodium chlorate affects the activity of protein:
- Fgf10 (PMID 12818887)

Sodium chlorate results in increased expression of mRNA:
- Nanog (PMID 19937756)

Interactions in context:
- Heparin inhibits the reaction [sodium chlorate results in decreased phosphorylation of MAPK1 protein] (PMID 19937756)
- Heparin inhibits the reaction [sodium chlorate results in decreased phosphorylation of MAPK3 protein] (PMID 19937756)

Effects on cell and tissue processes:
- sodium chlorate inhibits the reaction [HBEGF protein results in increased cell population proliferation], in Cerebral Cortex, Cells, Cultured (PMID 15952178)
